Organism: Bacillales
Source: RegPrecise 3
Regulator type: Transcription factor
Regulation mode: activator
Genomes: Bacillus subtilis subsp. subtilis str. 168 (3 genes); Geobacillus kaustophilus HTA426 (3 genes); Bacillus licheniformis DSM 13 (3 genes); Bacillus pumilus SAFR-032 (3 genes); Bacillus amyloliquefaciens FZB42 (3 genes); Anoxybacillus flavithermus WK1 (3 genes)
Most common sites: ATCTAAATTATATAT, ATATATAATTTAGAT, ATCTCATTTTGAGAT, ATCTCAAAATGAGAT, ATCTCAAAAAGAGAT, ATCTCTTTTTGAGAT

Regulated gene orthologs, most conserved first:
- gltA (Glutamate synthase [NADPH] large chain (EC 1.4.1.13)): 6 of 6 genomes (BSU18450, GK1431, BLi02162, BPUM_1814, RBAM_018620, Aflv_1235)
- gltB (Glutamate synthase [NADPH] small chain (EC 1.4.1.13)): 6 of 6 genomes (BSU18440, GK1432, BLi02161, BPUM_1813, RBAM_018610, Aflv_1236)
- gltC (Transcription activator of glutamate synthase, LysR family): 6 of 6 genomes (BSU18460, GK1430, BLi02163, BPUM_1815, RBAM_018630, Aflv_1234)

Regulog: GltC - Bacillales
Biological process: Glutamate metabolism
Effector: Glutamate; 2-oxoglutarate; RocG, glutamate dehydrogenase
Regulator family: LysR
